20-Glc-Protopanaxadiol-ginsenosides (cpd36656) in ModelSEED biochemistry

formula C36H61O8R, charge 0; SMILES *O[C@H]1CC[C@]2(C)[C@H]3C[C@@H](O)[C@@H]4[C@@H](C(C)(CCC=C(C)C)O[C@@H]5O[C@H](CO)[C@@H](O)[C@H](O)[C@H]5O)CC[C@@]4(C)[C@]3(C)CC[C@H]2C1(C)C

Synonyms: a protopanaxadiol-type ginsenoside with a single glucosyl residue at position 20

MetaCyc 20-Glc-Protopanaxadiol-ginsenosides

Formed in:
- H2O + 20-Gly-Glc-Protopanaxadiol-ginsenosides <=> Monosaccharides + 20-Glc-Protopanaxadiol-ginsenosides (rxn41920)
- H2O + 20-Glc-Glc-Protopanaxadiol-ginsenosides <=> D-Glucose + 20-Glc-Protopanaxadiol-ginsenosides (rxn47745)